Cd2ap, Septin7, Nphs1, Vamp2, Stx4a mouse PMID:22809625
Organism: Mus musculus
Type: Gene Ontology causal activity model

Activities:
1. activity of Septin7 [direct assay: PMID 22809625]
   occurs in: podocyte [PMID 22809625]
2. activity of Septin7 [direct assay: PMID 22809625]
   occurs in: cytoplasm [PMID 22809625]
3. activity of Septin7 [direct assay: PMID 22809625]
   occurs in: membrane [PMID 22809625]
4. activity of Septin7 [direct assay: PMID 22809625]
   occurs in: vesicle [PMID 22809625]
5. activity of Septin7 [direct assay: PMID 22809625]
   occurs in: plasma membrane [PMID 22809625]
6. activity of Septin7 [mutant phenotype: PMID 22809625]
   is causally upstream of or within step 7 (D-glucose import across plasma membrane) [mutant phenotype: PMID 22809625]
7. D-glucose import across plasma membrane
8. activity of Septin7 [mutant phenotype: PMID 22809625]
   is causally upstream of or within regulation of protein binding [mutant phenotype: PMID 22809625]
9. activity of Septin7 [mutant phenotype: PMID 22809625]
   is causally upstream of or within vesicle-mediated transport [mutant phenotype: PMID 22809625]
10. protein binding, enabled by Septin7 [physical interaction: PMID 22809625]
11. protein binding, enabled by Cd2ap [physical interaction: PMID 22809625]
12. protein binding, enabled by Nphs1 [physical interaction: PMID 22809625]
13. protein binding, enabled by Vamp2 [physical interaction: PMID 22809625]
14. protein binding, enabled by Stx4a [physical interaction: PMID 22809625]

Gene products: Cd2ap, Nphs1, Septin7, Stx4a, Vamp2